Organism: Homo sapiens

Components:
the complex MGA-MAX transcriptional repressor complex (CPX-2551)
the complex E2F6-DP1 transcriptional repressor complex (CPX-2552)
RYBP (RING1 and YY1-binding protein, UniProt Q8N488)
L3MBTL2 (Lethal(3)malignant brain tumor-like protein 2, UniProt Q969R5)
RNF2 (E3 ubiquitin-protein ligase RING2, UniProt Q99496)
PCGF6 (Polycomb group RING finger protein 6, UniProt Q9BYE7)

All protein subunits: E2F6, L3MBTL2, MAX, MGA, PCGF6, RNF2, RYBP, TFDP1
EC: 2.3.2.27
PDB structures: 3IXS
Evidence: biological system reconstruction evidence based on inference from background scientific knowledge used in manual assertion (ECO:0005547)
References: PMID 29381691, PMID 33202645, PMID 22325352

Complex: Non-canonical polycomb repressive complex 1.6, RING2-RYBP variant
Complex Portal accession: CPX-2555
Also called: ncPRC1.6 complex; Non-canonical PRC1 complex

E3 ubiquitin-protein ligase that acts as a transcriptional repressor by mediating the monoubiquitination of Lys-119 of histone H2A, compacting chromatin, stalling RNA polymerase II and transcriptionally silencing genes critical for development.

Properties: The RNF2 and PCGF component associate through extensive contacts between partially hydrophilic surfaces of their RING fingers, forming a heterodimeric RING ubiquitin ligase.

Gene Ontology: chromatin (GO:0000785); heterochromatin formation (GO:0031507); PRC1 complex (GO:0035102); negative regulation of DNA-templated transcription (GO:0045892); histone ubiquitin ligase activity (H2A-K119 specific) (GO:0140862)